GIGANTEA supresses wilt disease resistance by down-regulating the jasmonate signaling in Arabidopsis thaliana
GIGANTEA supresses wilt disease resistance by down-regulating the jasmonate signaling in Arabidopsis thaliana . Alena Patnaik, et al. Front Plant Sci. 2023;14:1091644. PMC10034405, F10

Diagrammatic representation of involvement of GIGENTEA, jasmonic acid, and salicylic acid pathway genes for eliciting pathogen response to F. oxysporum infection in Arabidopsis thaliana. (A) Under uninfected condition, jasmonic and salicylic acid levels and GI are at endogenous levels. The levels of ICS1 are low due to its inhibition. The dimerized form of NPR1 is unable to move into the nucleus and bind to any TF for defense response. Similarly, the JA pathway is also uninduced. (B) Salicylic acid pathway: When F. oxysporum infects wild-type Col-0 plants, increased GIGANTEA (GI) accumulation results in GI binding to PAD4, followed by increased SA accumulation. However, when infected, NPR1 is unable to bind to the transcription factor TGA2, limiting the expression of defense-related genes, i.e., PR1. (D) In the absence of GI, the SA pathway is reversed upon F. oxysporum infection, making the plant more resistant to the disease. (C) Jasmonic acid pathway: Increased GI expression and accumulation, on the other hand, results in less JA-ile in Col-0 (active form). Subsequently, there is a reduction in the transcript level of COI1, which does not bind to JA-ile and thus cannot form a complex with JAZs. JAZs functions as a repressor, inhibiting PDF 1.2. This eventually makes the plant vulnerable to Fusarium infection. (E) On the contrary, in the absence of GI, the accumulation of JA-ile is high and it provides resistance to the plant upon F. oxysporum infection.
